Text mining of the figure suggests these Homo sapiens genes: CDH1, CDH2, PTEN, APC

Caption: Signaling pathways participating in the function of cadherins in cancer. (A) E-cadherin loss lead to the upregulation of β-catenin in cytoplasm. After Wnt binds to Frizzled, it blocks the effects of CK1α and GSK3 on β-catenin and cause the accumulation of β-catenin in cytoplasm and nucleus, which activates TCF/LEF and co-activators. N-cadherin could affect tumorigenesis through interacting with FGFR and stimulating MAPK/ERK pathway. (B) Wnt-β-catenin pathway also works in tumor progression like in (A). E-cadherin could also activate PI3K-AKT and MEK-ERK pathways. N-cadherin activates Ras-MAPK pathway, TCF/LEF transcription factor, etc. P-cadherin could increase tumor migration through interacting with integrin. (C) In endothelial cells, VEGF-VEGFR2 activates VE-cadherin and Src, then leads to VE-cadherin phosphorylation on tyrosines, which would promote endothelial cell proliferation through PI3K/AKT signaling. ERK/MAPK signaling pathway would be stimulated without tyrosines phosphorylation. sN-cadherin induces by proteases could bind to FGFR and phosphorylates ERK to stimulate angiogenesis. (D) The Wnt-β-catenin signaling pathway also works in immune cells, which stimulates anti-inflammatory macrophages and tolerogenic DCs. E-cadherin mediates anti-inflammatory activation of macrophages and DCs through PI3K/AKT and NF-κB. FGFR, fibroblast growth factor receptor; DVL, disheveled protein; P, phosphorylation; APC, adenomatosis polyposis coli; MAPK, mitogen-activated protein-kinase; ERK, extracellular signal-regulated kinase; GSK3, glycogen synthase kinase; BCL9, B-cell lymphoma 9; TCF/LEF, T-cell factor/lymphoid enhancer factor; PI3K, phosphatidylinositol 3-kinase; AKT, protein kinase B; CBP, CREB-binding protein; HAV, His–Ala–Val; VEGF, vascular endothelial growth factor; VEGF-R2, vascular endothelial growth factor receptor 2; P-Y, phosphorylation on tyrosin; PTEN, gene of phosphate and tension homology deleted on chromsome ten; NF-κB, nuclear factor κB; CK1α, casein kinase 1 α; TGF-β, Transforming growth factor beta.
Paper: Cadherin Signaling in Cancer: Its Functions and Role as a Therapeutic Target. Weina Yu, et al. Front Oncol. 2019;9:989. PMC6788064, F2
Pathway figure: Signaling pathways participating in the function of cadherins in cancer
